Complex: SCC2-SCC4 cohesin loader complex
Organism: Schizosaccharomyces pombe 972h-
Complex Portal accession: CPX-26546
Also called: SMC loading complex; Cohesin loading factor complex

Required for the stable association of the nuclear mitotic cohesin complex (CPX-26546) with DNA and ensures its enrichment at the mitotic spindle of the centromere thus ensuring correct segregation of the sister chromatids into the daughter cells during cell replication.

Gene Ontology: establishment of mitotic sister chromatid cohesion (GO:0034087); chromatin (GO:0000785); SMC loading complex (GO:0032116); cohesin loader activity (GO:0061775)

Components:
- ssl3 (MAU2 chromatid cohesion factor homolog, UniProt O94459)
- mis4 (Sister chromatid cohesion protein mis4, UniProt Q09725)

Evidence: biological system reconstruction evidence based on inference from background scientific knowledge used in manual assertion (ECO:0005547)
References: PMID 12750522, PMID 26687354